Relations of Homo sapiens IGLC1 in Comparative Toxicogenomics Database, through Pathway Commons

IGLC1 is affected by Lactic Acid [PMID 30851411]; ibuprofen [PMID 17070997]; pesticide [PMID 27406225].